A KEGG ortholog group

Reactions catalysed
  trans,trans-Farnesyl diphosphate + H2O <=> 8-epi-Cedrol + Diphosphate (R09140)

Pathways
  Sesquiterpenoid and triterpenoid biosynthesis (map00909)
  Biosynthesis of secondary metabolites (map01110)

Functional classification
  Enzymes > 4. Lyases > 4.2  Carbon-oxygen lyases > 4.2.3  Acting on phosphates > 4.2.3.39  this ortholog

This ortholog is epi-cedrol synthase.
KEGG ortholog K14176
Symbol: ECS1
EC: 4.2.3.39

Cross-references
  GO: 0052682

References
  Mercke P et al. Cloning, expression, and characterization of epi-cedrol synthase, a sesquiterpene cyclase from Artemisia annua L. Arch Biochem Biophys 369:213-22 (1999) doi:10.1006/abbi.1999.1358
